Hydroxyurea
Cricetulus griseus, Comparative Toxicogenomics Database, MeSH D006918

Hydroxyurea analog results in increased mutagenesis of gene:
- HPRT1 (PMID 4069149)

Interactions in context:
- CAT protein inhibits the reaction [Hydroxyurea analog results in increased mutagenesis of HPRT1 gene] (PMID 4069149)
